Pathway figure: The biosynthetic pathway of cholesterol and GGPP which regulates tumor angiogenesis process using cholesterol depleting agents (statins)
Paper: Small-Molecule Modulation of Lipid-Dependent Cellular Processes against Cancer: Fats on the Gunpoint. Aswin T. Srivatsav, et al. Biomed Res Int. 2018;2018:6437371. PMC6114229, F3

Caption: Schematic representation of the biosynthetic pathway of cholesterol and GGPP which regulates tumor angiogenesis process using cholesterol depleting agents (statins).
